A mathematical model

Compartments: comp_0 (size 1); default (size 1)

Species
- species_0: in default; initial 0
- ACE2: symbol species_1; in comp_0; initial 0; Ensembl ENSG00000130234
- ICAM1: symbol species_2; in comp_0; initial 0; Ensembl ENSG00000090339
- Increased permeability: symbol species_3; in comp_0; initial 0
- nitric oxide: symbol species_4; in comp_0; initial 0; CHEBI:16480
- IFNA1: symbol species_5; in default; initial 0; Ensembl ENSG00000197919
- IFNAR1: symbol species_6; in comp_0; initial 0; Ensembl ENSG00000142166
- NOX1: symbol species_7; in comp_0; initial 0; hgnc NOX1
- ACE2 (truncated): symbol species_8; in comp_0; initial 0; Ensembl ENSG00000130234
- TNFRSF1A: symbol species_9; in comp_0; initial 0; Ensembl ENSG00000067182
- Disturbed vascular tone : symbol species_10; in comp_0; initial 0
- TNF: symbol species_11; in default; initial 0; Ensembl ENSG00000232810
- NFKB1: symbol species_12; in comp_0; initial 0; Ensembl ENSG00000109320
- RAS signaling: symbol species_13; in comp_0; initial 0
- ANGPT2: symbol species_14; in comp_0; initial 0; Ensembl ENSG00000091879
- Reactive oxygen species: symbol species_15; in comp_0; initial 0

Reactions
1. id10307 (biochemical reaction): IFNA1 => IFNAR1
2. id10315: ACE2 => ACE2
   PMID 32336612
3. id10305 (biochemical reaction): TNF => TNFRSF1A
   PMID 26858641
4. id10316 (biochemical reaction): ACE2 => ANGPT2
5. id10308 (biochemical reaction): species_0 => ACE2
   PMID 32336612
6. id10303 (biochemical reaction): species_0 => IFNA1
   PMID 32464097
7. id10306 (biochemical reaction): TNFRSF1A => NOX1
8. id10311: Reactive oxygen species => nitric oxide
   PMID 28579545
9. id10314 (biochemical reaction): ICAM1 => Increased permeability
10. id10304 (biochemical reaction): species_0 => TNF
   PMID 31986264
11. id10313 (biochemical reaction): Reactive oxygen species => NFKB1
   PMID 10425270
12. id10309 (biochemical reaction): ANGPT2 => Reactive oxygen species
   PMID 33162896
13. id10317 (biochemical reaction): ACE2 (truncated) => ANGPT2
14. id10312 (biochemical reaction): nitric oxide => Disturbed vascular tone 
   PMID 28579545

This is WP5258 (SBML model, repository wikipathways/SARS-CoV-2-WikiPathways).

Publication: PMID 34838588

Proposed mechanism for COVID-19 induced endothelial dysfunction via ROS, as described by Ma et Al. (2022)
[CONVERSION:id10310] Interaction is not connected [CONVERSION:id10318] Interaction is not connected [CONVERSION:id10319] Interaction is not connected [CONVERSION:id10320] Interaction is not connected [CONVERSION:id10321] Interaction is not connected [Label:afb08] Label cannot be part of reaction. Tranforming to Unknown [Label:b4158] Label cannot be part of reaction. Tranforming to Unknown [:b94b4] Shape can not be part of reaction. Tranforming to Unknown [BiopaxReference:e03] Publication is invalid.